Transcription factor: ZNF300 (zinc finger protein 300)
Species: Homo sapiens
Database: TRRUST v2
Content: regulatory links found by sentence-based text mining and checked by hand

Activated targets (3):
- CXCL8 (C-X-C motif chemokine ligand 8): PMID 21777376
- IL6 (interleukin 6): PMID 21777376
- MYC (MYC proto-oncogene, bHLH transcription factor): PMID 21777376

Repressed targets (2):
- CDKN1A (cyclin dependent kinase inhibitor 1A): PMID 21777376
- CDKN1B (cyclin dependent kinase inhibitor 1B): PMID 21777376
